TCP10L3 (t-complex 10 homolog (mouse))
Signalling relations curated in SPIKE. Organism: Homo sapiens.

Interacts with: PARD6A (Y2H) [PMID 10934474, 17145710]